Automatic matches of the figure's words to Homo sapiens gene names (unchecked): OIP5, MISP, STAT3

Caption: Schematic diagram of signaling pathways involving MISP. MISP promotes colorectal tumorigenesis by upregulating phosphorylated STAT3 in the JAK2-STAT3 signaling pathway, in addition to its interaction with OIP5
Paper: Mitotic Spindle Positioning (MISP) Facilitates Colorectal Cancer Progression by Forming a Complex with Opa Interacting Protein 5 (OIP5) and Activating the JAK2-STAT3 Signaling Pathway. Koki Hiura, et al. Int J Mol Sci. 2024 Mar;25(5). PMC10931608, F11
Pathway figure: Signaling pathways involving MISP
